Es6 (MGI:MGI:95445)
GO-CAM causal activity model. Organism: Mus musculus.

Annotated activities:
- Es6 has carboxylesterase activity; occurs in lung [PMID 4084216]
- Es6 has carboxylesterase activity; occurs in heart [PMID 4084216]
- Es6 has hydrolase activity, acting on ester bonds; occurs in metanephros [PMID 170908]
- Es6 has hydrolase activity, acting on ester bonds [PMID 869894]
- Es6 has hydrolase activity, acting on ester bonds; part of obsolete organic substance catabolic process (input ester) [PMID 216346]